# Glutamate dehydrogenase 1, mitochondrial (gene GLUD1, UniProt P00366, BMDBP00856)

Organism: Bos taurus
Type: enzyme
EC: 1.4.1.3
General function: Replication, recombination and repair
Specific function: Mitochondrial glutamate dehydrogenase that converts L-glutamate into alpha-ketoglutarate. Plays a key role in glutamine anaplerosis by producing alpha-ketoglutarate, an important intermediate in the tricarboxylic acid cycle. May be involved in learning and memory reactions by increasing the turnover of the excitatory neurotransmitter glutamate.

## Reactions
L-Glutamic acid + Water + NAD => Oxoglutaric acid + Ammonia + NADH

## Associated metabolites
L-Glutamic acid; Oxoglutaric acid; NADP; NAD; ADP; NADH